Curated chemical-gene interactions, Comparative Toxicogenomics Database
Organism: Mus musculus

Interactions in context:
- the compound inhibits the reaction [[APOE gene mutant form affects the susceptibility to Cholesterol, Dietary] which affects the activity of and affects the localization of NFKB1 protein] (PMID 18287887)
- the compound inhibits the reaction [[APOE gene mutant form affects the susceptibility to Cholesterol, Dietary] which affects the activity of and affects the localization of RELA protein] (PMID 18287887)
- the compound inhibits the reaction [[APOE gene mutant form affects the susceptibility to Cholesterol, Dietary] which results in increased expression of CCL2 mRNA] (PMID 18287887)
- the compound inhibits the reaction [[APOE gene mutant form affects the susceptibility to Cholesterol, Dietary] which results in increased expression of CCL2 protein] (PMID 18287887)
- the compound inhibits the reaction [[APOE gene mutant form affects the susceptibility to Cholesterol, Dietary] which results in increased expression of NCF1 mRNA] (PMID 18287887)
- the compound inhibits the reaction [[APOE gene mutant form affects the susceptibility to Cholesterol, Dietary] which results in increased expression of NCF1 protein] (PMID 18287887)
- the compound inhibits the reaction [[APOE gene mutant form affects the susceptibility to Cholesterol, Dietary] which results in increased expression of RAC1 mRNA] (PMID 18287887)
- the compound inhibits the reaction [[APOE gene mutant form affects the susceptibility to Cholesterol, Dietary] which results in increased expression of RAC1 protein] (PMID 18287887)
- the compound inhibits the reaction [[APOE gene mutant form affects the susceptibility to Cholesterol, Dietary] which results in increased expression of TNF mRNA] (PMID 18287887)
- the compound inhibits the reaction [[APOE gene mutant form affects the susceptibility to Cholesterol, Dietary] which results in increased expression of TNF protein] (PMID 18287887)
- the compound inhibits the reaction [[APOE gene mutant form affects the susceptibility to Cholesterol, Dietary] which results in increased expression of VCAM1 mRNA] (PMID 18287887)
- the compound inhibits the reaction [[APOE gene mutant form affects the susceptibility to Cholesterol, Dietary] which results in increased expression of VCAM1 protein] (PMID 18287887)

Effects on cell and tissue processes:
- [Zearalenone affects metabolic process] which results in increased abundance of the compound, in Liver (PMID 34537261)

Compound: Felodipine (MeSH D015736)
